Curated chemical-gene interactions, Comparative Toxicogenomics Database
Organism: Homo sapiens

The compound results in increased secretion of protein:
- GH1 (PMID 10657535)

Interactions in context:
- ALDH5A1 mutant form results in increased abundance of the compound (PMID 17438226)
- Cocaine inhibits the reaction [the compound results in increased secretion of GH1 protein] (PMID 10657535)

Compound: 4-hydroxybutyric acid (MeSH C111420)
